GSDMB: pathway-derived functional interactions
Reactome functional interaction network. Organism: Homo sapiens.

- GSDMB is acted on by [expression control] CEBPB.